# Diflorasone (INN)
KEGG drug D07827
Also called: Murode (TN)

## Properties
- Formula: C22H28F2O5
- Exact mass: 410.1905
- Mol weight: 410.45

## Efficacy
- Anti-inflammatory, Glucocorticoid receptor agonist

## Targets
- NR3C1 (GR)

## Pathways of the targets
- Neuroactive ligand-receptor interaction (hsa04080)

## Class
- Anti-inflammatory
- DG01955  Corticosteroid
- DG02068  Glucocorticoid

## Classification
- Anatomical Therapeutic Chemical (ATC) classification > D DERMATOLOGICALS > D07 CORTICOSTEROIDS, DERMATOLOGICAL PREPARATIONS > D07A CORTICOSTEROIDS, PLAIN > D07AC Corticosteroids, potent (group III) > D07AC10 Diflorasone
- Drug groups > Anti-inflammatory > DG01955  Corticosteroid > DG02068  Glucocorticoid > DG00418  Diflorasone
- Target-based classification of drugs > Nuclear receptors > Estrogen like receptors > 3-Ketosteroid receptor > NR3C1 (GR)

## Comment
- ATC code: D07AC10
- Chemical structure group: DG00418
- Product (DG00418): D01327<JP/US>

## Cross-references
- CAS: 2557-49-5
- PubChem: 96024524
- ChEBI: 59750
- LigandBox: D07827
- NIKKAJI: J7.614G
